PI4KAP2 (Homo sapiens): relations recorded in Comparative Toxicogenomics Database

PI4KAP2 is affected by N,N-diethyl-m-toluamide [PMID 28991164]; aristolochic acid A [PMID 33212167]; cisplatin [PMID 27392435]; fipronil [PMID 28991164]; irinotecan [PMID 15956246]; sodium arsenite [PMID 34032870]; sunitinib [PMID 31533062].